adamantanone degradation (MetaCyc pathway)

8 reactions in ModelSEED biochemistry, ordered through shared intermediates.

1. NADH + O2 + H+ + 2-adamantanone => H2O + NAD + 5-hydroxyadamantan-2-one
  R421-RXN.c, rxn20720; EC 1.14.-.-
2. NADH + O2 + H+ + 5-hydroxyadamantan-2-one => H2O + NAD + 1-hydroxy-4-oxahomoadamantan-5-one
  5-hydroxyadamantan-2-one monooxygenase, rxn20721; EC 1.14.13.-
3. NADH + O2 + H+ + 2-adamantanone => H2O + NAD + 4-oxahomoadamantan-5-one
  adamantanone monooxygenase, rxn20722; EC 1.14.13.-
4. NADH + O2 + H+ + 4-oxahomoadamantan-5-one => H2O + NAD + 1-hydroxy-4-oxahomoadamantan-5-one
  R424-RXN.c, rxn20723; EC 1.14.-.-
5. O2 + 2 H+ + 2-adamantanone + 2 Reduced-Putidaredoxins <=> H2O + 5-hydroxyadamantan-2-one + 2 Oxidized-Putidaredoxins
  unnamed reaction, rxn41773
6. O2 + FMNH2 + 5-hydroxyadamantan-2-one => H2O + FMN + 1-hydroxy-4-oxahomoadamantan-5-one
  unnamed reaction, rxn44481
7. O2 + FMNH2 + 2-adamantanone => H2O + FMN + 4-oxahomoadamantan-5-one
  unnamed reaction, rxn44711
8. O2 + 2 H+ + 4-oxahomoadamantan-5-one + 2 Reduced-Putidaredoxins <=> H2O + 1-hydroxy-4-oxahomoadamantan-5-one + 2 Oxidized-Putidaredoxins
  unnamed reaction, rxn45215

Classes: Degradation/Utilization/Assimilation-Other; Degradation/Utilization/Assimilation